MetaCyc pathway: protein O-mannosylation III (mammals, core M3)

6 reactions in ModelSEED biochemistry, ordered through shared intermediates.

1. rxn41211 | unnamed reaction | ATP + bGalNAc-13-bGlucNAc-14-Man-R <=> ADP + H+ + bGalNAc-13-bGlucNAc-14-Man6P-R | EC 2.7.1.183
2. rxn17495 | dolichyl-phosphate-mannose-protein mannosyltransferase | CPD-171 + General-Protein-Substrates <=> DOLICHOLP + O-D-MANNOSYL-PROTEIN | EC 2.4.1.109
3. rxn17615 | dolichyl-phosphate mannose synthase | GDP-mannose + DOLICHOLP <=> GDP + CPD-171 | EC 2.4.1.83
4. rxn46652 | unnamed reaction | CPD-171 + Protein-L-serine-or-L-threonine <=> H+ + DOLICHOLP + O-D-MANNOSYL-PROTEIN | EC 2.4.1.109
5. rxn44611 | unnamed reaction | UDP-N-acetylglucosamine + O-D-MANNOSYL-PROTEIN <=> UDP + H+ + bGlucNAc-14-Man-R | EC 2.4.1.312
6. rxn43546 | unnamed reaction | UDP-GalNAc + bGlucNAc-14-Man-R <=> UDP + H+ | EC 2.4.1.313

Classes: Protein Glycosylation; Protein Modification; Glycan Biosynthesis; Macromolecule Modification; Glycan Pathways; Carbohydrate Biosynthesis